A glycan

## Properties
* Mass: 1568.5
* Composition: (Gal)1 (GlcNAc)3 (LFuc)2 (Man)3

Name of this glycan: (Gal)1 (GlcNAc)3 (LFuc)2 (Man)3
KEGG glycan G01659

## Cross-references
* CCSD
* GlyTouCan: G24668UI
* JCGGDB: JCGG-STR008883
